Organism: Mus musculus
Source: CORUM
Cell line: COS-7 cells
Purification: anti tag coimmunoprecipitation
Reference: PMID 10428961

Subunits (3):
- Axin1 (axin 1): Axin-1
- Dvl1 (dishevelled segment polarity protein 1): Segment polarity protein dishevelled homolog DVL-1
- Gsk3b (glycogen synthase kinase 3 beta): Glycogen synthase kinase-3 beta

Complex: Axin-Dvl-Gsk complex
Gsk, Dvl and Axin form a complex, which is probably bridged by Axin in the absence of Wnt-signaling.
Functions: Wnt signaling pathway
